One subsystem of Recon3D, a genome-scale metabolic model of Homo sapiens, version 3.01: 321 reactions and 37 genes (part 1 of 2).

reaction | equation | compartment | EC | gene rule | PMID
Hydroxymethylglutaryl Coenzyme A Reductase (Ir) | 2 H+ + 2 NADPH + Hydroxymethylglutaryl Coenzyme A -> 2 NADP+ + CoA + (R)-Mevalonate | endoplasmic reticulum | 1.1.1.88 | HMGCR | 2991281
Hydroxymethylglutaryl Coenzyme A Synthase (Ir) | H2O + Acetyl Coenzyme A + Acetoacetyl Coenzyme A -> H+ + CoA + Hydroxymethylglutaryl Coenzyme A | cytosol | 4.1.3.5 | HMGCS1 or HMGCS1 | 1358203
(R)-Mevalonate:NADP+ Oxidoreductase (Coa Acylating) | 2 NADP+ + CoA + (R)-Mevalonate <-> 2 H+ + 2 NADPH + Hydroxymethylglutaryl Coenzyme A | cytosol | 1.1.1.34 | HMGCR | 10698924, 11108725, 12454262, 3745272, 3883347
Hydroxymethylglutaryl Coenzyme A Lyase | Hydroxymethylglutaryl Coenzyme A -> Acetyl Coenzyme A + Acetoacetate | peroxisome | 4.1.3.4 | HMGCL | 11111079
Acetyl Coenzyme A C-Acetyltransferase | 2 Acetyl Coenzyme A -> CoA + Acetoacetyl Coenzyme A | peroxisome | 2.3.1.9 | KRT17 | 11108725
(S)-3-Hydroxy-3-Methylglutaryl Coenzyme A Acetoacetyl Coenzyme A-Lyase (Coa-Acetylating) Synthesis And Degradation of Ketone Bodies Valine, Leucine And Isoleucine Degradation | H+ + CoA + Hydroxymethylglutaryl Coenzyme A <-> Acetyl Coenzyme A + Acetoacetyl Coenzyme A + H2O | peroxisome | 2.3.3.10 | HMGCS1 | 11087424, 11108725, 1358203, 7893153
Cholesterol Monooxygenase | Oxygen + H+ + NADPH + Cholesterol <-> H2O + NADP+ + 20-Hydroxycholesterol | mitochondrion | 1.14.15.6 | - | 1525048
Squalene Synthase | H+ + NADPH + 2 Farnesyl Diphosphate -> NADP+ + 2 Diphosphate + Squalene | endoplasmic reticulum | 2.5.1.21 | FDFT1 | 1318747
Squalene Epoxidase, Endoplasmic Reticular (NADP) | Oxygen + H+ + NADPH + Squalene -> H2O + NADP+ + Squalene 2,3-Epoxide | endoplasmic reticulum | 1.14.99.7 | SQLE | 1964954
Lanosterol Synthase | Squalene 2,3-Epoxide -> Lanosterol | endoplasmic reticulum | 5.4.99.7 | LSS | 17925399, 17925400, 18830876, 18830877
Lanosterol, NADPH:Oxygen Oxidoreductase (14-Methyl Cleaving) | 3 Oxygen + 2 H+ + 3 NADPH + Lanosterol <-> 4 H2O + 3 NADP+ + 4,4-Dimethyl-5Alpha-Cholesta-8,14,24-Trien-3Beta-Ol + Formate | endoplasmic reticulum | 1.14.13.70 | CYP51A1 | 11969204, 7946524
C-14 Sterol Reductase | H+ + NADPH + 4,4-Dimethyl-5Alpha-Cholesta-8,14,24-Trien-3Beta-Ol -> NADP+ + 14-Demethyllanosterol | endoplasmic reticulum | 1.3.1.70 | TM7SF2 | 16784888
C-4 Sterol Methyl Oxidase (4, 4-Dimethylzymosterol) | 3 Oxygen + 3 H+ + 3 NADPH + 14-Demethyllanosterol -> 4 H2O + 3 NADP+ + 4Alpha-Methylzymosterol-4-Carboxylate | endoplasmic reticulum | 4.2.1.17 | MSMO1 | -
C-3 Sterol Dehydrogenase (4-Methylzymosterol) | NADP+ + 4Alpha-Methylzymosterol-4-Carboxylate -> H+ + NADPH + CO2 + 3-Keto-4-Methylzymosterol | endoplasmic reticulum | - | NSDHL | 10710235, 14506130
C-4 Methyl Sterol Oxidase | Oxygen + NADP+ + 3-Keto-4-Methylzymosterol -> H+ + NADPH + CO2 + Zymosterol Intermediate 2 | endoplasmic reticulum | - | NSDHL | -
C-3 Sterol Keto Reductase (Zymosterol) | H+ + NADPH + Zymosterol Intermediate 2 -> NADP+ + Zymosterol | endoplasmic reticulum | 4.2.1.17 | HSD17B4 | 12829805
24-Dehydrocholesterol Reductase [Precursor] | Zymosterol + FADH2 -> FAD + Cholesta-8(9)-En-3Beta-Ol | endoplasmic reticulum | - | DHCR24 | 17984220, 19520779, 19520780
3-Beta-Hydroxysteroid-Delta (8), Delta (7)-Isomerase | Cholesta-8(9)-En-3Beta-Ol -> 5Alpha-Cholest-7-En-3Beta-Ol | endoplasmic reticulum | 5.3.3.5 | EBP | 10391219
Lathosterol Oxidase | Oxygen + H+ + NADPH + 5Alpha-Cholest-7-En-3Beta-Ol -> Cholesta-5,7-Dien-3Beta-Ol + 2 H2O + NADP+ | endoplasmic reticulum | 1.14.21.6 | SC5D or CYP7A1 | 10344195
7-Dehydrocholesterol Reductase | Cholesta-5,7-Dien-3Beta-Ol + H+ + NADPH -> NADP+ + Cholesterol | endoplasmic reticulum | 1.3.1.21 | DHCR7 | 15670717
Sterol O-Acyltransferase (Acyl-Coenzyme A: Cholesterol Acyltransferase) 1 | Cholesterol + R Group 1 Coenzyme A -> CoA + Cholesterol Ester | endoplasmic reticulum | 2.4.99.9 | SOAT1 | 15850387, 8407899
Sterol O-Acyltransferase (Acyl-Coenzyme A: Cholesterol Acyltransferase) 1 | Cholesterol + R Group 2 Coenzyme A -> CoA + Cholesterol Ester | endoplasmic reticulum | - | SOAT1 | 15850387, 8407899
Acyl Coenzyme A:Cholesterol O-Acyltransferase | Cholesterol + Lauroyl Coenzyme A -> CoA + Cholest-5-En-3Beta-Yl Dodecanoate | endoplasmic reticulum | 2.3.1.26 | SOAT1 or SOAT2 | -
HMR_3622 | Cholesterol Ester <-> 0.138 Cholest-5-En-3Beta-Yl Hexadecanoate + 0.0001 Cholest-5-En-3Beta-Yl (9Z-Hexadecenoate) + 0.0132 Cholest-5-En-3Beta-Yl Octadecanoate + 0.1958 Cholest-5-En-3B-Yl (9Z-Octadecenoate) + 0.5254 Cholest-5-En-3Beta-Yl (9Z,12Z-Octadecadienoate) + 0.0061 Cholest-5-En-3Beta-Yl (9Z,12Z,15Z-Octadecatrienoate) + 0.0001 Cholesterol-Ester-Gamma-Lin + 0.0518 Cholest-5-En-3Beta-Yl (5Z,8Z,11Z,14Z-Eicosatetraenoate) + 0.0001 Cholesterol-Ester-10,13,16,19-Docosa + 0.0001 Cholesterol-Ester-10,13,16-Docosa + 0.0001 Cholest-5-En-3B-Yl (9Z-Heptadecenoate) + 0.0001 Cholesterol-Ester-11,14,17-Eico + 0.0001 Cholest-5-En-3Beta-Yl (11Z,14Z-Eicosadienoate) + 0.0001 Cholesterol-Ester-11-Docose + 0.0001 Cholest-5-En-3Beta-Yl (11Z-Eicosenoate) + 0.0001 Cholesterol-Ester-12,15,18,21-Tetracosa + 0.0001 Cholesterol-Ester-13,16,19-Doco + 0.0001 Cholest-5-En-3Beta-Yl (13Z,16Z-Docosadienoate) + 0.0001 Cholest-5-En-3B-Yl (13Z-Docosenoate) + 0.0001 Cholesterol-Ester-13-Eicose + 0.0001 Cholesterol-Ester-13-Octade + 0.0001 Cholest-5-En-3Beta-Yl (15Z-Tetracosenoate) + 0.0041 Cholest-5-En-3Beta-Yl (4Z,7Z,10Z,13Z,16Z,19Z-Docosahexaenoate) + 0.0001 Cholesterol-Ester-4,7,10,13,16-Docosa + 0.0071 Cholest-5-En-3Beta-Yl (5Z,8Z,11Z,14Z,17Z-Eicosapentaenoate) + 0.0001 Cholesterol-Ester-5,8,11-Eico + 0.0001 Cholesterol-Ester-5-Tetra + 0.0001 Cholesterol-Ester-6,9,12,15,18,21-Tetra + 0.0001 Cholesterol-Ester-6,9,12,15,18-Tetraco + 0.0001 Cholesterol-Ester-6,9,12,15-Octa + 0.0001 Cholesterol-Ester-6,9-Octa + 0.0001 Cholest-5-En-3Beta-Yl (7Z,10Z,13Z,16Z,19Z-Docosapentaenoate) + 0.0001 Cholest-5-En-3Beta-Yl (7Z,10Z,13Z,16Z-Docosatetraenoate) + 0.0406 Cholesterol-Ester-7-Hexa + 0.0001 Cholesterol-Ester-7-Octade + 0.0001 Cholesterol-Ester-7-Tetrade + 0.0001 Cholesterol-Ester-8,11,14,17-Eico + 0.0001 Cholesterol-Ester-8,11-Eico + 0.0001 Cholesterol-Ester-9,12,15,18,21-Tetra + 0.0001 Cholesterol-Ester-9,12,15,18-Tetraco + 0.0001 Cholesterol-Ester-9-Eicose + 0.0001 Cholesterol-Ester-9-Heptade + 0.0001 Cholesterol-Ester-9-Octa + 0.0001 Cholest-5-En-3B-Yl (9Z-Tetradecenoate) + 0.0001 Cholesterol-Ester-Cis-Vac + 0.005 Cholest-5-En-3Beta-Yl (8Z,11Z,14Z-Eicosatrienoate) + 0.0001 Cholest-5-En-3Beta-Yl Docosanoate + 0.0001 Cholest-5-En-3Beta-Yl Eicosanoate + 0.0001 Cholesterol-Ester-Heneico + 0.0001 Cholest-5-En-3B-Yl (Heptadecanoate) + 0.0001 Cholesterol-Ester-Hexacosa + 0.0001 Cholesterol-Ester-Hexecose + 0.0001 Cholest-5-En-3Beta-Yl Dodecanoate + 0.0081 Cholest-5-En-3Beta-Yl Tetradecanoate + 0.0001 Cholest-5-En-3Beta-Yl Nonadecanoate + 0.0001 Cholest-5-En-3B-Yl (Pentadecanoate) + 0.0001 Cholesterol-Ester-Tetraco + 0.0001 Cholesterol-Ester-Trico + 0.0001 Cholesterol-Ester-Tridec | endoplasmic reticulum | 5.3.3.8, 5.3.3.- | - | -
Steryl-Ester Acylhydrolase | H2O + Cholesterol-Ester-10,13,16,19-Docosa -> H+ + Cholesterol + 10Z,13Z,16Z,19Z-Docosatetraenoic Acid | endoplasmic reticulum | 3.1.1.13 | LIPA or CEL | -
Acyl Coenzyme A:Cholesterol O-Acyltransferase | Cholesterol + Tridecanoyl Coenzyme A -> CoA + Cholesterol-Ester-Tridec | endoplasmic reticulum | 2.3.1.26 | SOAT1 or SOAT2 | -
Steryl-Ester Acylhydrolase | H2O + Cholesterol-Ester-Tridec -> H+ + Cholesterol + Tridecanoic Acid | endoplasmic reticulum | 3.1.1.13 | LIPA or CEL | -
Acyl Coenzyme A:Cholesterol O-Acyltransferase | Cholesterol + Myristoyl Coenzyme A -> CoA + Cholest-5-En-3Beta-Yl Tetradecanoate | endoplasmic reticulum | 2.3.1.26 | SOAT1 or SOAT2 | -
Steryl-Ester Acylhydrolase | H2O + Cholest-5-En-3Beta-Yl Tetradecanoate -> H+ + Cholesterol + Tetradecanoic Acid | endoplasmic reticulum | 3.1.1.13 | LIPA or CEL | -
Acyl Coenzyme A:Cholesterol O-Acyltransferase | Cholesterol + 9E-Tetradecenoyl Coenzyme A -> CoA + Cholest-5-En-3B-Yl (9Z-Tetradecenoate) | endoplasmic reticulum | 2.3.1.26 | SOAT1 or SOAT2 | -
Steryl-Ester Acylhydrolase | H2O + Cholest-5-En-3B-Yl (9Z-Tetradecenoate) -> H+ + Cholesterol + 9E-Tetradecenoic Acid (N-C14:1) | endoplasmic reticulum | 3.1.1.13 | LIPA or CEL | -
Acyl Coenzyme A:Cholesterol O-Acyltransferase | Cholesterol + Cis-Myrist-7-Enoyl Coenzyme A -> CoA + Cholesterol-Ester-7-Tetrade | endoplasmic reticulum | 2.3.1.26 | SOAT1 or SOAT2 | -
Steryl-Ester Acylhydrolase | H2O + Cholesterol-Ester-7-Tetrade -> H+ + Cholesterol + 7Z-Tetradecenoic Acid | endoplasmic reticulum | 3.1.1.13 | LIPA or CEL | -
Acyl Coenzyme A:Cholesterol O-Acyltransferase | Cholesterol + 5Z-Tetradecenoyl Coenzyme A -> CoA + Cholesterol-Ester-5-Tetra | endoplasmic reticulum | 2.3.1.26 | SOAT1 or SOAT2 | -
Steryl-Ester Acylhydrolase | H2O + Cholesterol-Ester-5-Tetra -> H+ + Cholesterol + 5Z-Tetradecenoic Acid | endoplasmic reticulum | 3.1.1.13 | LIPA or CEL | -
Acyl Coenzyme A:Cholesterol O-Acyltransferase | Cholesterol + Pentadecanoyl Coenzyme A -> CoA + Cholest-5-En-3B-Yl (Pentadecanoate) | endoplasmic reticulum | 2.3.1.26 | SOAT1 or SOAT2 | -
Steryl-Ester Acylhydrolase | H2O + Cholest-5-En-3B-Yl (Pentadecanoate) -> H+ + Cholesterol + Pentadecanoic Acid | endoplasmic reticulum | 3.1.1.13 | LIPA or CEL | -
Acyl Coenzyme A:Cholesterol O-Acyltransferase | Cholesterol + 7Z-Hexadecenoyl Coenzyme A -> CoA + Cholesterol-Ester-7-Hexa | endoplasmic reticulum | 2.3.1.26 | SOAT1 or SOAT2 | -
Steryl-Ester Acylhydrolase | H2O + Cholesterol-Ester-7-Hexa -> H+ + Cholesterol + 7Z-Hexadecenoic Acid | endoplasmic reticulum | 3.1.1.13 | LIPA or CEL | -
Acyl Coenzyme A:Cholesterol O-Acyltransferase | Cholesterol + Heptadecanoyl Coenzyme A -> CoA + Cholest-5-En-3B-Yl (Heptadecanoate) | endoplasmic reticulum | 2.3.1.26 | SOAT1 or SOAT2 | -
Steryl-Ester Acylhydrolase | H2O + Cholest-5-En-3B-Yl (Heptadecanoate) -> H+ + Cholesterol + Margaric Acid | endoplasmic reticulum | 3.1.1.13 | LIPA or CEL | -
Acyl Coenzyme A:Cholesterol O-Acyltransferase | Cholesterol + 10Z-Heptadecenoyl Coenzyme A -> CoA + Cholest-5-En-3B-Yl (9Z-Heptadecenoate) | endoplasmic reticulum | 2.3.1.26 | SOAT1 or SOAT2 | -
Steryl-Ester Acylhydrolase | H2O + Cholest-5-En-3B-Yl (9Z-Heptadecenoate) -> H+ + Cholesterol + 10Z-Heptadecenoic Acid | endoplasmic reticulum | 3.1.1.13 | LIPA or CEL | -
Acyl Coenzyme A:Cholesterol O-Acyltransferase | Cholesterol + 9Z-Heptadecenoyl Coenzyme A -> CoA + Cholesterol-Ester-9-Heptade | endoplasmic reticulum | 2.3.1.26 | SOAT1 or SOAT2 | -
Steryl-Ester Acylhydrolase | H2O + Cholesterol-Ester-9-Heptade -> H+ + Cholesterol + 9Z-Heptadecenoic Acid | endoplasmic reticulum | 3.1.1.13 | LIPA or CEL | -
Acyl Coenzyme A:Cholesterol O-Acyltransferase | Cholesterol + 13Z-Octadecenoyl Coenzyme A -> CoA + Cholesterol-Ester-13-Octade | endoplasmic reticulum | 2.3.1.26 | SOAT1 or SOAT2 | -
Steryl-Ester Acylhydrolase | H2O + Cholesterol-Ester-13-Octade -> H+ + Cholesterol + 13Z-Octadecenoic Acid | endoplasmic reticulum | 3.1.1.13 | LIPA or CEL | -
Acyl Coenzyme A:Cholesterol O-Acyltransferase | Cholesterol + 11Z-Octadecenoyl Coenzyme A -> CoA + Cholesterol-Ester-Cis-Vac | endoplasmic reticulum | 2.3.1.26 | SOAT1 or SOAT2 | -
Steryl-Ester Acylhydrolase | H2O + Cholesterol-Ester-Cis-Vac -> H+ + Cholesterol + Vaccenic Acid | endoplasmic reticulum | 3.1.1.13 | LIPA or CEL | -
Acyl Coenzyme A:Cholesterol O-Acyltransferase | Cholesterol + 9E-Octadecenoic Acid -> CoA + Cholesterol-Ester-9-Octa | endoplasmic reticulum | 2.3.1.26 | SOAT1 or SOAT2 | -
Steryl-Ester Acylhydrolase | H2O + Cholesterol-Ester-9-Octa -> H+ + Cholesterol + (9E)-Octadecenoic Acid | endoplasmic reticulum | 3.1.1.13 | LIPA or CEL | -
Acyl Coenzyme A:Cholesterol O-Acyltransferase | Cholesterol + 7Z-Octadecenoyl Coenzyme A -> CoA + Cholesterol-Ester-7-Octade | endoplasmic reticulum | 2.3.1.26 | SOAT1 or SOAT2 | -
Steryl-Ester Acylhydrolase | H2O + Cholesterol-Ester-7-Octade -> H+ + Cholesterol + 7Z-Octadecenoic Acid | endoplasmic reticulum | 3.1.1.13 | LIPA or CEL | -
Acyl Coenzyme A:Cholesterol O-Acyltransferase | Cholesterol + (6Z,9Z)-Octadecadienoyl Coenzyme A -> CoA + Cholesterol-Ester-6,9-Octa | endoplasmic reticulum | 2.3.1.26 | SOAT1 or SOAT2 | -
Steryl-Ester Acylhydrolase | H2O + Cholesterol-Ester-6,9-Octa -> H+ + Cholesterol + Linoelaidic Acid (All Trans C18:2) | endoplasmic reticulum | 3.1.1.13 | LIPA or CEL | -
Acyl Coenzyme A:Cholesterol O-Acyltransferase | Cholesterol + Nonadecanoyl Coenzyme A -> CoA + Cholest-5-En-3Beta-Yl Nonadecanoate | endoplasmic reticulum | 2.3.1.26 | SOAT1 or SOAT2 | -
Steryl-Ester Acylhydrolase | H2O + Cholest-5-En-3Beta-Yl Nonadecanoate -> H+ + Cholesterol + Nonadecanoic Acid | endoplasmic reticulum | 3.1.1.13 | LIPA or CEL | -
Acyl Coenzyme A:Cholesterol O-Acyltransferase | Cholesterol + Arachidoyl Coenzyme A -> CoA + Cholest-5-En-3Beta-Yl Eicosanoate | endoplasmic reticulum | 2.3.1.26 | SOAT1 or SOAT2 | -
Steryl-Ester Acylhydrolase | H2O + Cholest-5-En-3Beta-Yl Eicosanoate -> H+ + Cholesterol + Arachidic Acid | endoplasmic reticulum | 3.1.1.13 | LIPA or CEL | -
Acyl Coenzyme A:Cholesterol O-Acyltransferase | Cholesterol + 13Z-Eicosenoyl Coenzyme A -> CoA + Cholesterol-Ester-13-Eicose | endoplasmic reticulum | 2.3.1.26 | SOAT1 or SOAT2 | -
Steryl-Ester Acylhydrolase | H2O + Cholesterol-Ester-13-Eicose -> H+ + Cholesterol + 13Z-Eicosenoic Acid | endoplasmic reticulum | 3.1.1.13 | LIPA or CEL | -
Acyl Coenzyme A:Cholesterol O-Acyltransferase | Cholesterol + 11Z-Eicosenoyl Coenzyme A -> CoA + Cholest-5-En-3Beta-Yl (11Z-Eicosenoate) | endoplasmic reticulum | 2.3.1.26 | SOAT1 or SOAT2 | -
Steryl-Ester Acylhydrolase | H2O + Cholest-5-En-3Beta-Yl (11Z-Eicosenoate) -> H+ + Cholesterol + 11-Cis-Eicosenoate | endoplasmic reticulum | 3.1.1.13 | LIPA or CEL | -
Acyl Coenzyme A:Cholesterol O-Acyltransferase | Cholesterol + 9Z-Eicosenoyl Coenzyme A -> CoA + Cholesterol-Ester-9-Eicose | endoplasmic reticulum | 2.3.1.26 | SOAT1 or SOAT2 | -
Steryl-Ester Acylhydrolase | H2O + Cholesterol-Ester-9-Eicose -> H+ + Cholesterol + 9Z-Eicosenoic Acid | endoplasmic reticulum | 3.1.1.13 | LIPA or CEL | -
Acyl Coenzyme A:Cholesterol O-Acyltransferase | Cholesterol + 8Z,11Z-Eicosadienoyl Coenzyme A -> CoA + Cholesterol-Ester-8,11-Eico | endoplasmic reticulum | 2.3.1.26 | SOAT1 or SOAT2 | -
Steryl-Ester Acylhydrolase | H2O + Cholesterol-Ester-8,11-Eico -> H+ + Cholesterol + 8Z,11Z-Eicosadienoic Acid | endoplasmic reticulum | 3.1.1.13 | LIPA or CEL | -
Acyl Coenzyme A:Cholesterol O-Acyltransferase | Cholesterol + 5Z,8Z,11Z-Eicosatrienoyl Coenzyme A -> CoA + Cholesterol-Ester-5,8,11-Eico | endoplasmic reticulum | 2.3.1.26 | SOAT1 or SOAT2 | -
Steryl-Ester Acylhydrolase | H2O + Cholesterol-Ester-5,8,11-Eico -> Cholesterol + 5Z,8Z,11Z-Eicosatrienoic Acid | endoplasmic reticulum | 3.1.1.13 | LIPA or CEL | -
Acyl Coenzyme A:Cholesterol O-Acyltransferase | Cholesterol + Heneicosanoyl Coenzyme A -> CoA + Cholesterol-Ester-Heneico | endoplasmic reticulum | 2.3.1.26 | SOAT1 or SOAT2 | -
Steryl-Ester Acylhydrolase | H2O + Cholesterol-Ester-Heneico -> H+ + Cholesterol + Heneicosanoic Acid | endoplasmic reticulum | 3.1.1.13 | LIPA or CEL | -
Acyl Coenzyme A:Cholesterol O-Acyltransferase | Cholesterol + Docosanoyl Coenzyme A -> CoA + Cholest-5-En-3Beta-Yl Docosanoate | endoplasmic reticulum | 2.3.1.26 | SOAT1 or SOAT2 | -
Steryl-Ester Acylhydrolase | H2O + Cholest-5-En-3Beta-Yl Docosanoate -> H+ + Cholesterol + Docosanoic Acid | endoplasmic reticulum | 3.1.1.13 | LIPA or CEL | -
Acyl Coenzyme A:Cholesterol O-Acyltransferase | Cholesterol + Docosenoyl Coenzyme A -> CoA + Cholest-5-En-3B-Yl (13Z-Docosenoate) | endoplasmic reticulum | 2.3.1.26 | SOAT1 or SOAT2 | -
Steryl-Ester Acylhydrolase | H2O + Cholest-5-En-3B-Yl (13Z-Docosenoate) -> H+ + Cholesterol + 13-Docosenoate | endoplasmic reticulum | 3.1.1.13 | LIPA or CEL | -
Acyl Coenzyme A:Cholesterol O-Acyltransferase | Cholesterol + 11Z-Docosenoyl Coenzyme A -> CoA + Cholesterol-Ester-11-Docose | endoplasmic reticulum | 2.3.1.26 | SOAT1 or SOAT2 | -
Steryl-Ester Acylhydrolase | H2O + Cholesterol-Ester-11-Docose -> H+ + Cholesterol + 11Z-Docosenoic Acid | endoplasmic reticulum | 3.1.1.13 | LIPA or CEL | -
Acyl Coenzyme A:Cholesterol O-Acyltransferase | Cholesterol + Tricosanoyl Coenzyme A -> CoA + Cholesterol-Ester-Trico | endoplasmic reticulum | 2.3.1.26 | SOAT1 or SOAT2 | -
Steryl-Ester Acylhydrolase | H2O + Cholesterol-Ester-Trico -> H+ + Cholesterol + Tricosanoic Acid | endoplasmic reticulum | 3.1.1.13 | LIPA or CEL | -
Acyl Coenzyme A:Cholesterol O-Acyltransferase | Cholesterol + Tetracosanoyl Coenzyme A -> CoA + Cholesterol-Ester-Tetraco | endoplasmic reticulum | 2.3.1.26 | SOAT1 or SOAT2 | -
Steryl-Ester Acylhydrolase | H2O + Cholesterol-Ester-Tetraco -> H+ + Cholesterol + Lignocerate | endoplasmic reticulum | 3.1.1.13 | LIPA or CEL | -
Acyl Coenzyme A:Cholesterol O-Acyltransferase | Cholesterol + Cis-15-Tetracosenoyl Coenzyme A -> CoA + Cholest-5-En-3Beta-Yl (15Z-Tetracosenoate) | endoplasmic reticulum | 2.3.1.26 | SOAT1 or SOAT2 | -
Steryl-Ester Acylhydrolase | H2O + Cholest-5-En-3Beta-Yl (15Z-Tetracosenoate) -> H+ + Cholesterol + Nervonic Acid | endoplasmic reticulum | 3.1.1.13 | LIPA or CEL | -
Acyl Coenzyme A:Cholesterol O-Acyltransferase | Cholesterol + Hexacosanoyl Coenzyme A -> CoA + Cholesterol-Ester-Hexacosa | endoplasmic reticulum | 2.3.1.26 | SOAT1 or SOAT2 | -
Steryl-Ester Acylhydrolase | H2O + Cholesterol-Ester-Hexacosa -> H+ + Cholesterol + Cerotic Acid | endoplasmic reticulum | 3.1.1.13 | LIPA or CEL | -
Acyl Coenzyme A:Cholesterol O-Acyltransferase | Cholesterol + 17Z-Hexacosenoyl Coenzyme A -> CoA + Cholesterol-Ester-Hexecose | endoplasmic reticulum | 2.3.1.26 | SOAT1 or SOAT2 | -
Steryl-Ester Acylhydrolase | H2O + Cholesterol-Ester-Hexecose -> H+ + Cholesterol + 17Z-Hexacosenoic Acid | endoplasmic reticulum | 3.1.1.13 | LIPA or CEL | -
Acyl Coenzyme A:Cholesterol O-Acyltransferase | Cholesterol + Stearidonoyl Coenzyme A -> CoA + Cholesterol-Ester-6,9,12,15-Octa | endoplasmic reticulum | 2.3.1.26 | SOAT1 or SOAT2 | -
Steryl-Ester Acylhydrolase | H2O + Cholesterol-Ester-6,9,12,15-Octa -> H+ + Cholesterol + Stearidonic Acid C18:4, N-3 | endoplasmic reticulum | 3.1.1.13 | LIPA or CEL | -
Acyl Coenzyme A:Cholesterol O-Acyltransferase | Cholesterol + (8Z,11Z,14Z,17Z)-Eicosatetraenoyl Coenzyme A -> CoA + Cholesterol-Ester-8,11,14,17-Eico | endoplasmic reticulum | 2.3.1.26 | SOAT1 or SOAT2 | -
Steryl-Ester Acylhydrolase | H2O + Cholesterol-Ester-8,11,14,17-Eico -> H+ + Cholesterol + Omega-3-Arachidonic Acid | endoplasmic reticulum | 3.1.1.13 | LIPA or CEL | -
Acyl Coenzyme A:Cholesterol O-Acyltransferase | Cholesterol + Eicosa-5,8,11,14,17-All-Cis-Pentaenoyl Coenzyme A -> CoA + Cholest-5-En-3Beta-Yl (5Z,8Z,11Z,14Z,17Z-Eicosapentaenoate) | endoplasmic reticulum | 2.3.1.26 | SOAT1 or SOAT2 | -
Steryl-Ester Acylhydrolase | H2O + Cholest-5-En-3Beta-Yl (5Z,8Z,11Z,14Z,17Z-Eicosapentaenoate) -> H+ + Cholesterol + Timnodonic Acid C20:5, N-3 | endoplasmic reticulum | 3.1.1.13 | LIPA or CEL | -
Acyl Coenzyme A:Cholesterol O-Acyltransferase | Cholesterol + Docosa-7,10,13,16,19-All-Cis-Pentaenoyl Coenzyme A -> CoA + Cholest-5-En-3Beta-Yl (7Z,10Z,13Z,16Z,19Z-Docosapentaenoate) | endoplasmic reticulum | 2.3.1.26 | SOAT1 or SOAT2 | -
Steryl-Ester Acylhydrolase | H2O + Cholest-5-En-3Beta-Yl (7Z,10Z,13Z,16Z,19Z-Docosapentaenoate) -> H+ + Cholesterol + Docosapentaenoic Acid | endoplasmic reticulum | 3.1.1.13 | LIPA or CEL | -
Acyl Coenzyme A:Cholesterol O-Acyltransferase | Cholesterol + (9Z,12Z,15Z,18Z,21Z)-Tetracosapentaenoyl Coenzyme A -> CoA + Cholesterol-Ester-9,12,15,18,21-Tetra | endoplasmic reticulum | 2.3.1.26 | SOAT1 or SOAT2 | -
Steryl-Ester Acylhydrolase | H2O + Cholesterol-Ester-9,12,15,18,21-Tetra -> H+ + Cholesterol + 9Z,12Z,15Z,18Z,21Z-Tetracosapentaenoic Acid | endoplasmic reticulum | 3.1.1.13 | LIPA or CEL | -
Acyl Coenzyme A:Cholesterol O-Acyltransferase | Cholesterol + Tetracosa-6,9,12,15,18,21-All-Cis-Hexaenoyl Coenzyme A -> CoA + Cholesterol-Ester-6,9,12,15,18,21-Tetra | endoplasmic reticulum | 2.3.1.26 | SOAT1 or SOAT2 | -
Steryl-Ester Acylhydrolase | H2O + Cholesterol-Ester-6,9,12,15,18,21-Tetra -> H+ + Cholesterol + 6Z,9Z,12Z,15Z,18Z,21Z-Tetracosahexaenoic Acid | endoplasmic reticulum | 3.1.1.13 | LIPA or CEL | -
Acyl Coenzyme A:Cholesterol O-Acyltransferase | Cholesterol + Cervonyl Coenzyme A -> CoA + Cholest-5-En-3Beta-Yl (4Z,7Z,10Z,13Z,16Z,19Z-Docosahexaenoate) | endoplasmic reticulum | 2.3.1.26 | SOAT1 or SOAT2 | -
Steryl-Ester Acylhydrolase | H2O + Cholest-5-En-3Beta-Yl (4Z,7Z,10Z,13Z,16Z,19Z-Docosahexaenoate) -> H+ + Cholesterol + Cervonic Acid, C22:6 N-3 | endoplasmic reticulum | 3.1.1.13 | LIPA or CEL | -
Acyl Coenzyme A:Cholesterol O-Acyltransferase | Cholesterol + 11Z,14Z,17Z-Eicosatrienoyl Coenzyme A -> CoA + Cholesterol-Ester-11,14,17-Eico | endoplasmic reticulum | 2.3.1.26 | SOAT1 or SOAT2 | -
Steryl-Ester Acylhydrolase | H2O + Cholesterol-Ester-11,14,17-Eico -> H+ + Cholesterol + 11Z,14Z,17Z-Eicosatrienoic Acid | endoplasmic reticulum | 3.1.1.13 | LIPA or CEL | -
Acyl Coenzyme A:Cholesterol O-Acyltransferase | Cholesterol + 13Z,16Z,19Z-Docosatrienoyl Coenzyme A -> CoA + Cholesterol-Ester-13,16,19-Doco | endoplasmic reticulum | 2.3.1.26 | SOAT1 or SOAT2 | -
Steryl-Ester Acylhydrolase | H2O + Cholesterol-Ester-13,16,19-Doco -> H+ + Cholesterol + 13Z,16Z,19Z-Docosatrienoic Acid | endoplasmic reticulum | 3.1.1.13 | LIPA or CEL | -
Acyl Coenzyme A:Cholesterol O-Acyltransferase | Cholesterol + 10Z,13Z,16Z,19Z-Docosatetraenoyl Coenzyme A -> CoA + Cholesterol-Ester-10,13,16,19-Docosa | endoplasmic reticulum | 2.3.1.26 | SOAT1 or SOAT2 | -
Acyl Coenzyme A:Cholesterol O-Acyltransferase | Cholesterol + 12Z,15Z,18Z,21Z-Tetracosatetraenoyl Coenzyme A -> CoA + Cholesterol-Ester-12,15,18,21-Tetracosa | endoplasmic reticulum | 2.3.1.26 | SOAT1 or SOAT2 | -
Steryl-Ester Acylhydrolase | H2O + Cholesterol-Ester-12,15,18,21-Tetracosa -> H+ + Cholesterol + 12Z,15Z,18Z,21Z-Tetracosatetraenoic Acid | endoplasmic reticulum | 3.1.1.13 | LIPA or CEL | -
Acyl Coenzyme A:Cholesterol O-Acyltransferase | Cholesterol + Dihomo-Gamma-Linolenyl Coenzyme A -> CoA + Cholest-5-En-3Beta-Yl (8Z,11Z,14Z-Eicosatrienoate) | endoplasmic reticulum | 2.3.1.26 | SOAT1 or SOAT2 | -
Steryl-Ester Acylhydrolase | H2O + Cholest-5-En-3Beta-Yl (8Z,11Z,14Z-Eicosatrienoate) -> H+ + Cholesterol + Dihomo-Gamma-Linolenate | endoplasmic reticulum | 3.1.1.13 | LIPA or CEL | -
Acyl Coenzyme A:Cholesterol O-Acyltransferase | Cholesterol + Adrenoyl Coenzyme A -> CoA + Cholest-5-En-3Beta-Yl (7Z,10Z,13Z,16Z-Docosatetraenoate) | endoplasmic reticulum | 2.3.1.26 | SOAT1 or SOAT2 | -
Steryl-Ester Acylhydrolase | H2O + Cholest-5-En-3Beta-Yl (7Z,10Z,13Z,16Z-Docosatetraenoate) -> H+ + Cholesterol + Adrenic Acid | endoplasmic reticulum | 3.1.1.13 | LIPA or CEL | -
Acyl Coenzyme A:Cholesterol O-Acyltransferase | Cholesterol + (9Z,12Z,15Z,18Z)-Tetracosatetraenoyl Coenzyme A -> CoA + Cholesterol-Ester-9,12,15,18-Tetraco | endoplasmic reticulum | 2.3.1.26 | SOAT1 or SOAT2 | -
Steryl-Ester Acylhydrolase | H2O + Cholesterol-Ester-9,12,15,18-Tetraco -> H+ + Cholesterol + 9Z,12Z,15Z,18Z-Tetracosatetraenoic Acid | endoplasmic reticulum | 3.1.1.13 | LIPA or CEL | -
Acyl Coenzyme A:Cholesterol O-Acyltransferase | Cholesterol + Tetracosa-6,9,12,15,18-All-Cis-Pentaenoyl Coenzyme A -> CoA + Cholesterol-Ester-6,9,12,15,18-Tetraco | endoplasmic reticulum | 2.3.1.26 | SOAT1 or SOAT2 | -
Steryl-Ester Acylhydrolase | H2O + Cholesterol-Ester-6,9,12,15,18-Tetraco -> H+ + Cholesterol + 6Z,9Z,12Z,15Z,18Z-Tetracosapentaenoic Acid | endoplasmic reticulum | 3.1.1.13 | LIPA or CEL | -
Acyl Coenzyme A:Cholesterol O-Acyltransferase | Cholesterol + (4Z,7Z,10Z,13Z,16Z)-Docosapentaenoyl Coenzyme A -> CoA + Cholesterol-Ester-4,7,10,13,16-Docosa | endoplasmic reticulum | 2.3.1.26 | SOAT1 or SOAT2 | -
Steryl-Ester Acylhydrolase | H2O + Cholesterol-Ester-4,7,10,13,16-Docosa -> H+ + Cholesterol + (4Z,7Z,10Z,13Z,16Z)-Docosa-4,7,10,13,16-Pentaenoic Acid | endoplasmic reticulum | 3.1.1.13 | LIPA or CEL | -
Acyl Coenzyme A:Cholesterol O-Acyltransferase | Cholesterol + (11Z,14Z)-Icosadienoyl Coenzyme A -> CoA + Cholest-5-En-3Beta-Yl (11Z,14Z-Eicosadienoate) | endoplasmic reticulum | 2.3.1.26 | SOAT1 or SOAT2 | -
Steryl-Ester Acylhydrolase | H2O + Cholest-5-En-3Beta-Yl (11Z,14Z-Eicosadienoate) -> H+ + Cholesterol + 11Z,14Z-Eicosadienoic Acid | endoplasmic reticulum | 3.1.1.13 | LIPA or CEL | -
Acyl Coenzyme A:Cholesterol O-Acyltransferase | Cholesterol + 13Z,16Z-Docosadienoyl Coenzyme A -> CoA + Cholest-5-En-3Beta-Yl (13Z,16Z-Docosadienoate) | endoplasmic reticulum | 2.3.1.26 | SOAT1 or SOAT2 | -
Steryl-Ester Acylhydrolase | H2O + Cholest-5-En-3Beta-Yl (13Z,16Z-Docosadienoate) -> H+ + Cholesterol + 13Z,16Z-Docosadienoic Acid | endoplasmic reticulum | 3.1.1.13 | LIPA or CEL | -
Acyl Coenzyme A:Cholesterol O-Acyltransferase | Cholesterol + 10Z,13Z,16Z-Docosatrienoyl Coenzyme A -> CoA + Cholesterol-Ester-10,13,16-Docosa | endoplasmic reticulum | 2.3.1.26 | SOAT1 or SOAT2 | -
Steryl-Ester Acylhydrolase | H2O + Cholesterol-Ester-10,13,16-Docosa -> H+ + Cholesterol + 10Z,13Z,16Z-Docosatriynoic Acid | endoplasmic reticulum | 3.1.1.13 | LIPA or CEL | -
Steryl-Ester Acylhydrolase | H2O + Cholest-5-En-3Beta-Yl Dodecanoate -> H+ + Cholesterol + Dodecanoic Acid | endoplasmic reticulum | 3.1.1.13 | LIPA or CEL | -
Lanosterol D24-Reductase | NADP+ + 5Alpha-Cholest-7-En-3Beta-Ol <-> H+ + NADPH + 5Alpha-Cholesta-7,24-Dien-3Beta-Ol | endoplasmic reticulum | 1.3.1.72 | DHCR24 | 7946524
24-Dehydrocholesterol Reductase [Precursor] | FADH2 + 5Alpha-Cholesta-7,24-Dien-3Beta-Ol -> FAD + 5Alpha-Cholest-7-En-3Beta-Ol | endoplasmic reticulum | 2.3.1.42 | DHCR24 or CYP7A1 | 17984220, 19520779, 19520780
5Alpha-Cholest-7-En-3Beta-Ol Delta7-Delta8-Isomerase | 5Alpha-Cholest-7-En-3Beta-Ol <-> Cholesta-8(9)-En-3Beta-Ol | endoplasmic reticulum | 5.3.3.5 | EBP | 12133002, 4475632, 5810070
Delta24-Sterol Reductase | H+ + NADPH + Zymosterol <-> NADP+ + Cholesta-8(9)-En-3Beta-Ol | endoplasmic reticulum | 1.3.1.72 | DHCR24 | 12162789, 9291139, 9638657
Lathosterol Oxidase | Oxygen + H+ + NADPH + 5Alpha-Cholesta-7,24-Dien-3Beta-Ol -> 2 H2O + NADP+ + Cholesta-5,7,24-Trien-3Beta-Ol | endoplasmic reticulum | 1.3.3.2 | SC5D | 10344195
7-Dehydrocholesterol Reductase | H+ + NADPH + Cholesta-5,7,24-Trien-3Beta-Ol -> NADP+ + Desmosterol | endoplasmic reticulum | 1.3.1.21 | DHCR7 | 9465114
24-Dehydrocholesterol Reductase [Precursor] | FADH2 + Desmosterol -> Cholesterol + FAD | endoplasmic reticulum | 2.3.1.42 | DHCR24 | 17984220, 19520779, 19520780
3-Beta-Hydroxysteroid-Delta (8), Delta (7)-Isomerase | Zymosterol -> 5Alpha-Cholesta-7,24-Dien-3Beta-Ol | endoplasmic reticulum | 5.3.3.5 | EBP | 10391219
C-4 Methyl Sterol Oxidase | Oxygen + 3-Keto-4-Methylzymosterol + NAD+ -> H+ + CO2 + NADH + Zymosterol Intermediate 2 | endoplasmic reticulum | - | MSMO1 or NSDHL | -
C-3 Sterol Dehydrogenase (4-Methylzymosterol) | 4Alpha-Methylzymosterol-4-Carboxylate + NAD+ -> H+ + CO2 + 3-Keto-4-Methylzymosterol + NADH | endoplasmic reticulum | 5.3.3.1 | NSDHL | 12829805
4, 4-Dimethyl-5A-Cholesta-8, 24-Dien-3B-Ol:NADP+ D14-Oxidoreductase | NADP+ + 14-Demethyllanosterol <-> H+ + NADPH + 4,4-Dimethyl-5Alpha-Cholesta-8,14,24-Trien-3Beta-Ol | endoplasmic reticulum | 1.3.1.70 | TM7SF2 | 11969204, 7946524
Presqualene Diphosphate:Farnesyl-Diphosphate Farnesyltransferase | H+ + NADPH + Presqualene Diphosphate <-> NADP+ + Diphosphate + Squalene | endoplasmic reticulum | 2.5.1.21 | FDFT1 | 10449533, 1527001, 7864626, 8509416
Farnesyl-Diphosphate:Farnesyl-Diphosphate Farnesyltransferase | 2 Farnesyl Diphosphate <-> Diphosphate + Presqualene Diphosphate | endoplasmic reticulum | 2.5.1.21 | FDFT1 | 11108725, 1527001, 17180682, 7864626, 8509416
7-Dehydrocholesterol Reductase | H+ + NADPH + Cholesta-5,7,24-Trien-3Beta-Ol <-> NADP+ + Desmosterol | nucleus | 1.3.1.21 | DHCR7 | 11111101
RE3129N | H+ + NADPH + Desmosterol <-> NADP+ + Cholesterol | nucleus | 1.1.1.35 | - | 11111101
Delta14-Sterol Reductase | H+ + NADPH + 4,4-Dimethylcholesta-8(9),14-Dien-3Beta-Ol <-> NADP+ + 4,4-Dimethylcholesta-8(9)-En-3Beta-Ol | endoplasmic reticulum | 1.3.1.70 | TM7SF2 | 11111101
Lecithin-Cholesterol Acyltransferase, Formation of 1-Myristoylglycerophosphocholine | Cholesterol + Phosphatidylcholine -> Cholesterol Ester + 1-Myristoylglycerophosphocholine | extracellular space | 2.3.1.43 | LCAT | 22566575
Lecithin-Cholesterol Acyltransferase, Formation of 1-Oleoylglycerophosphocholine (Delta 9) | Cholesterol + Phosphatidylcholine -> Cholesterol Ester + 1-Oleoylglycerophosphocholine (Delta 9) | extracellular space | 2.3.1.43 | LCAT | 22566575
Lecithin-Cholesterol Acyltransferase, Formation of 1-Oleoylglycerophosphoethanolamine (Delta 9) | Cholesterol + Phosphatidylethanolamine -> Cholesterol Ester + 1-Oleoylglycerophosphoethanolamine (Delta 9) | extracellular space | 2.3.1.43 | LCAT | 22566575
Lecithin-Cholesterol Acyltransferase, Formation of 1-Palmitoleoylglycerophosphocholine (Delta 9) | Cholesterol + Phosphatidylcholine -> Cholesterol Ester + 1-Palmitoleoylglycerophosphocholine (Delta 9) | extracellular space | 2.3.1.43 | LCAT | 22566575
Lecithin-Cholesterol Acyltransferase, Formation of 1-Palmitoylglycerophosphocholine | Cholesterol + Phosphatidylcholine -> Cholesterol Ester + 1-Palmitoylglycerophosphocholine | extracellular space | 2.3.1.43 | LCAT | 22566575
Lecithin-Cholesterol Acyltransferase, Formation of 1-Palmitoylglycerophosphoethanolamine | Cholesterol + Phosphatidylethanolamine -> Cholesterol Ester + 1-Palmitoylglycerophosphoethanolamine | extracellular space | 2.3.1.43 | LCAT | 22566575
Lecithin-Cholesterol Acyltransferase, Formation of 1-Palmitoylglycerophosphoinositol | Cholesterol + 1-Phosphatidyl-1D-Myo-Inositol -> Cholesterol Ester + 1-Palmitoylglycerophosphoinositol | extracellular space | 2.3.1.43 | LCAT | 22566575
Lecithin-Cholesterol Acyltransferase, Formation of 1-Stearoylglycerophosphocholine | Cholesterol + Phosphatidylcholine -> Cholesterol Ester + 1-Stearoylglycerophosphocholine | extracellular space | 2.3.1.43 | LCAT | 22566575
Lecithin-Cholesterol Acyltransferase, Formation of 1-Stearoylglycerophosphoethanolamine | Cholesterol + Phosphatidylethanolamine -> Cholesterol Ester + 1-Stearoylglycerophosphoethanolamine | extracellular space | 2.3.1.43 | LCAT | 22566575
Lecithin-Cholesterol Acyltransferase, Formation of 1-Stearoylglycerophosphoinositol | Cholesterol + 1-Phosphatidyl-1D-Myo-Inositol -> Cholesterol Ester + 1-Stearoylglycerophosphoinositol | extracellular space | 2.3.1.43 | LCAT | 22566575
Lecithin-Cholesterol Acyltransferase, Formation of 2-Linoleoylglycerophosphocholine | Cholesterol + Phosphatidylcholine -> Cholesterol Ester + 2-Linoleoylglycerophosphocholine | extracellular space | 2.3.1.43 | LCAT | 22566575
Lecithin-Cholesterol Acyltransferase, Formation of 2-Linoleoylglycerophosphoethanolamine | Cholesterol + Phosphatidylethanolamine -> Cholesterol Ester + 2-Linoleoylglycerophosphoethanolamine | extracellular space | 2.3.1.43 | LCAT | 22566575
Lecithin-Cholesterol Acyltransferase, Formation of 2-Oleoylglycerophosphocholine | Cholesterol + Phosphatidylcholine -> Cholesterol Ester + 2-Oleoylglycerophosphocholine | extracellular space | 2.3.1.43 | LCAT | 22566575
Lecithin-Cholesterol Acyltransferase, Formation of 2-Palmitoylglycerophosphocholine | Cholesterol + Phosphatidylcholine -> Cholesterol Ester + 2-Palmitoylglycerophosphocholine | extracellular space | 2.3.1.43 | LCAT | 22566575
Lecithin-Cholesterol Acyltransferase, Formation of 2-Stearoylglycerophosphocholine | Cholesterol + Phosphatidylcholine -> Cholesterol Ester + 2-Stearoylglycerophosphocholine | extracellular space | 2.3.1.43 | LCAT | 22566575
Lecithin-Cholesterol Acyltransferase, Formation of Cholesterol-Ester (18:3) | Cholesterol + Phosphatidylcholine -> 1-Acyl-Sn-Glycero-3-Phosphocholine + 1-Gamma-Linolenoyl-Cholesterol, Cholesterol-Ester (18:3, Delta 6, 9, 12) | extracellular space | 2.3.1.43 | LCAT | 22566575
Lecithin-Cholesterol Acyltransferase, Formation of Cholesterol-Ester (18:1) | Cholesterol + Phosphatidylcholine -> 1-Acyl-Sn-Glycero-3-Phosphocholine + 1-Vaccenoyl-Cholesterol, Cholesterol-Ester (18:1, Delta 11) | extracellular space | 2.3.1.43 | LCAT | 22566575
Lecithin-Cholesterol Acyltransferase, Formation of Cholesterol-Ester (20:5) | Cholesterol + Phosphatidylcholine -> 1-Acyl-Sn-Glycero-3-Phosphocholine + 1-Timnodnoyl-Cholesterol, Cholesterol-Ester (20:5, Delta 5,8,11,14,17) | extracellular space | 2.3.1.43 | LCAT | 22566575
Lecithin-Cholesterol Acyltransferase, Formation of Cholesterol-Ester (20:4) | Cholesterol + Phosphatidylcholine -> 1-Acyl-Sn-Glycero-3-Phosphocholine + Cholesteryl Arachidonate, Cholesterol-Ester (20:4, Delta 5,8,11,14) | extracellular space | 2.3.1.43 | LCAT | 22566575
Lecithin-Cholesterol Acyltransferase, Formation of Cholesterol-Ester (22:6) | Cholesterol + Phosphatidylcholine -> 1-Acyl-Sn-Glycero-3-Phosphocholine + Cholesteryl Docosahexanoate, Cholesterol-Ester (22:6, Delta 4,7,10,13,16,19) | extracellular space | 2.3.1.43 | LCAT | 22566575
Lecithin-Cholesterol Acyltransferase, Formation of 1-Pentadecanoylglycerophosphocholine | Cholesterol + Phosphatidylcholine -> Cholesterol Ester + 1-Pentadecanoylglycerophosphocholine, Sn1-Lpc (15:0) | extracellular space | 2.3.1.43 | LCAT | 22566575
Lecithin-Cholesterol Acyltransferase, Formation of 1-Arachidonoylglycerophosphocholine | Cholesterol + Phosphatidylcholine -> Cholesterol Ester + 1-Arachidonoyl-Glycero-3-Phosphocholine | extracellular space | 2.3.1.43 | LCAT | 22566575

Subsystem: Cholesterol metabolism